# References for The Lactococcin G (Lactococcin G) Family (TC 1.C.25)

Allison, G.E., C. Fremaux and T.R. Klaenhammer (1994). Expansion of bacteriocin activity and host range upon complementation of two peptides encoded within the lactacin F operon. J. Bacteriol. 176: 2235-2241.
Diep, D.B., L.S. Håvarstein and I.F. Nes (1995). A bacteriocin-like peptide induces bacteriocin synthesis in Lactobacillus plantarum C11. Mol. Microbiol. 18: 631-639.
Klaenhammer, T.R. (1993). Genetics of bacteriocins produced by lactic acid bacteria. FEMS Microbiol. Rev. 12: 39-85.
Nes, I.F., D.B. Diep, L.S. Håvarstein, M.B. Brurberg, V. Eijsink and H. Holo (1996). Biosynthesis of bacteriocins in lactic acid bacteria. Antonie van Leeuwenhoek 70: 113-128.
Oppegård, C., P. Rogne, L. Emanuelsen, P.E. Kristiansen, G. Fimland, and J. Nissen-Meyer. (2007). The two-peptide class II bacteriocins: structure, production, and mode of action. J. Mol. Microbiol. Biotechnol. 13: 210-219.
Oppegård, C., J. Schmidt, P.E. Kristiansen, and J. Nissen-Meyer. (2008). Mutational analysis of putative helix-helix interacting GxxxG-motifs and tryptophan residues in the two-peptide bacteriocin lactococcin G. Biochemistry 47: 5242-5249.
Sahl, H.-G. and G. Bierbaum (1998). Lantibiotics: biosynthesis and biological activities of uniquely modified peptides from Gram-positive bacteria. Annu. Rev. Microbiol. 52: 41-79.
Venema, K., G. Venema and J. Kok (1995). Lactococcal bacteriocins: mode of action and immunity. Trends Microbiol. 3: 299-304.